A compound

## Properties
* Formula: C25H34O7
* Exact mass: 446.2305
* Mol weight: 446.53

## Classification
* Phytochemical compounds > Terpenoids > Triterpenoids (C30) > Others

Name of this compound: Glycinoeclepin A
KEGG compound C08765

## Cross-references
* CAS: 83216-10-8
* PubChem: 10958
* ChEBI: 5461
* KNApSAcK: C00003713
* J-GLOBAL: J261.872I
